Organism: Streptococcus mitis B6
Source: RegPrecise 3
Regulator type: RNA regulatory element
Size: 1 genes in 1 operons
Method: comparative genomics reconstruction; positions are relative to the first gene's start codon

Regulated operons:
Operon rplS
  Element: ACAGTTTATCCGCTG... at -54 (score 30)
  rplS (smi_1265): LSU ribosomal protein L19p

Regulon: L19_leader regulon
Biological process: Ribosome biogenesis
Regulator family: RF00556
Regulog: L19_leader - Streptococcaceae
